Reaction: UDP-N-acetyl-alpha-D-glucosamine (MNXM1104529) + (R)-3-Hydroxydecanoyl-[acyl-carrier protein] (MNXM728731) = UDP-3-O-(3OH-C10:0)-N-acetylglucosamine (MNXM13215) + ACP (MNXM740696)
Not balanced or not checked.
Compounds:
- UDP-N-acetyl-alpha-D-glucosamine (MNXM1104529; chebi:57705), C17H25N3O17P2, charge -2, SMILES CC(=O)N[C@H]1[C@@H](OP(=O)([O-])OP(=O)([O-])OC[C@H]2O[C@@H](N3C=CC(=O)NC3=O)[C@H](O)[C@@H]2O)O[C@H](CO)[C@@H](O)[C@@H]1O
- (R)-3-Hydroxydecanoyl-[acyl-carrier protein] (MNXM728731; seedM:cpd11482)
- UDP-3-O-(3OH-C10:0)-N-acetylglucosamine (MNXM13215; seedM:cpd17071)
- ACP (MNXM740696; seedM:cpd11493)

The same reaction in each source database:
- ModelSEED: UDP-N-acetylglucosamine + (R)-3-Hydroxydecanoyl-[acyl-carrier protein] = ACP + UDP-3-O-(3OH-C10:0)-N-acetylglucosamine

Names: acyl-[acyl-carrier-protein]-UDP-N-acetylglucosamine O-acyltransferase; PA_UACAT

Source identifiers: ModelSEED rxn13882
MetaNetX MNXR137795
